EC 3.4.11.3: cystinyl aminopeptidase (BRENDA) (part 4 of 5)
Reaction: Release of an N-terminal amino acid, Cys-/-Xaa-, in which the half-cystine residue is involved in a disulfide loop, notably in oxytocin or vasopressin. Hydrolysis rates on a range of aminoacyl arylamides exceed that for the cystinyl derivative, however
Localisation in Rattus norvegicus: membrane (bound to) [Banegas 2005]; cell surface (the enzyme translocates to the cell surface within GLUT4 vesicles in response to insulin) [Nomura 2004]; membrane [Nomura 2004]; vesicle (IRAP vesicles represent a IgE-sensitive exocytotic compartment in mast cells, which is regulated differently from secretory granules) [Liao 2006]; cell membrane (enzyme IRAP is localized in intracellular vesicles which can translocate to the cell membrane under insulin stimulation) [Abrahao 2019]; vesicle (enzyme IRAP is localized in intracellular vesicles which can translocate to the cell membrane under insulin stimulation) [Abrahao 2019]; microsome (high (HDM) and low (LDM) density microsomal fractions. LDM consists of microsomes without ribosomes and with portions of endoplasmatic reticulum (ER) and fragments of Golgi apparatus. HDM consists of microsomes with ribosomes adhered to its outer surface. The inner side of microsomes is biochemically equivalent to the lumen of the ER) [Alponti 2015]; plasma membrane [Alponti 2015]; membrane (membrane-bound) [Prieto 2015]; soluble [Prieto 2015]
Source tissue in Rattus norvegicus: brain [Burbach 1993, Prieto 2015]; hippocampus (cystinyl aminopeptidase is 300% higher in the left than in the right hippocampus) [Banegas 2005]; prefrontal cortex (cystinyl aminopeptidase is 100% higher in the left than in the right prefrontal cortex) [Banegas 2005]; blood serum (activity is greatly increased in rats with mammary tumors. The activity may be involved in the promotion and progression of breast cancer through oxytocin, vasopressin and/or renin-angiotensin system misregulation) [Pilar Carrera 2006]; PC-12 cell (expression of the enzyme is increased during the differentiation of the cells into neuronal cells) [Tsujimoto 2005]; adrenal gland [Alponti 2005]; heart (low activity) [Alponti 2005]; hypophysis [Alponti 2005]; hypothalamus [Alponti 2005, Zambotti-Villela 2007, Tobin 2014, Prieto 2015]; kidney [Alponti 2005, Prieto 2015]; lung [Alponti 2005]; parietal cortex [Alponti 2005]; thalamus [Alponti 2005]; adipocyte [Nomura 2004, Ruixadz-Sanjuan 2015, Alponti 2015]; brain (highly expressed in selected olfactory regions, in septal and hypothalamic nuclei, throughout the hippocampal formation and cerebral cortex, and in motor and motor associated nuclei. IRAP is expressed exclusively in neurons in these regions) [Fernando 2005]; central nervous system [Fernando 2005]; cerebral cortex [Fernando 2005]; hippocampus [Fernando 2005, Zambotti-Villela 2007, Abrahao 2019]; hypothalamus (colocalization with the potential in vivo substrates, oxytocin and vasopression) [Fernando 2005]; neuron [Fernando 2005, Abrahao 2019]; rhinencephalon [Fernando 2005]; corpus striatum [Stragier 2004]; epididymis [Chai 2004]; fat pad [Chai 2004]; mast cell [Liao 2006]; thalamus (blocking of alpha-1adrenoceptor by doxazosin increases enzyme activity in male, but not in female) [de la Chica-Rodriguez 2007]; neuron (expressed in magnocellular neurones of the supraoptic (SON) and paraventricular (PVN) nuclei) [Tobin 2014]; astrocyte [Abrahao 2019]; basal ganglion [Abrahao 2019]; brain (AT4 receptor/IRAP is found in neurons in the cortex, hippocampus and basal ganglia) [Abrahao 2019]; brain cortex [Abrahao 2019]; heart [Abrahao 2019]; pineal gland [Abrahao 2019]; pinealocyte [Abrahao 2019]; breast cancer cell (N-methyl nitrosourea (NMU)-induced breast cancer) [Ruixadz-Sanjuan 2015]; organ distribution in adult male Wistar-Kyoto (WKY) and spontaneously hypertensive rats (SHR) with or without treatment with captopril, overview. Soluble or membrane-bound activities are generally higher in SHR compared to WKY notably in hypothalamus and kidney than in the other tissues. Captopril mainly decreases CysAP in SHR whereas it increases in WKY. The distribution of soluble CysAP is more homogeneous among tissues of WKY than SHR. In contrast, the distribution of membrane-bound CysAP is more heterogeneous than soluble CysAP in both WKY and SHR [Prieto 2015]
Source tissue in Rattus norvegicus: renal medulla [Prieto 2015]
Post-translational modification in Rattus norvegicus: glycoprotein (gp160, i.e. glycoprotein of MW 160000 Da) [Nomura 2004]
Molecular weight in Rattus norvegicus: 140000 Da (gel filtration) [Burbach 1993]
pH optimum in Rattus norvegicus: 7.4 (assay at) [Ruixadz-Sanjuan 2015]; 6 (assay at) [Alponti 2015]
Temperature optimum in Rattus norvegicus: 37 °C (assay at) [Ruixadz-Sanjuan 2015, Alponti 2015]
Purification in Rattus norvegicus: native enzyme in microsomal fractions [Alponti 2015]
Application in Rattus norvegicus: medicine (activities of soluble cystyl aminopeptidase do not differ between diabetic and control rats in both hippocampus and hypothalamus. Membrane-bound cystyl aminopeptidase is about 2.5foldincreased in the hypothalamus and 5fold increased in the hippocampus) [Zambotti-Villela 2007]; medicine (blocking of alpha-1adrenoceptor by doxazosin increases enzyme activity in male, but not in female thalamus. Increased capacity of males to degrade vasopressin and to regulate cardiovascular homeostasis) [de la Chica-Rodriguez 2007]; medicine (Otsuka Long Evans Tokushima Fatty rats, model of type II Diabetes mellitus, show significantly lower cell surface IRAP equilibrium activity than control. Time to reach equilibrium is significantly longer and adipocytes isolated from the model rats demonstrate both a delay and a reduction in 3-O-methyl-D-glucose uptake) [Takeuchi 2006]; diagnostics (the increase in serum IRAP activity can be an indicator of a misregulation of vasopressin (AVP) function) [Ruixadz-Sanjuan 2015]
Names used in Rattus norvegicus: CysAP [Banegas 2005, Alponti 2015, Prieto 2015]; insulin-regulated aminopeptidase [Pilar Carrera 2006, Fernando 2005, Chai 2004, Liao 2006, De Bundel 2010, Abrahao 2019, Ruixadz-Sanjuan 2015, Alponti 2015]; IRAP/P-LAP [Pilar Carrera 2006]; placental leucil aminopeptidase [Pilar Carrera 2006]; oxytocinase [Tsujimoto 2005, Chai 2004, Tobin 2014]; P-LAP/IRAP [Tsujimoto 2005]; placental leucine aminopeptidase/oxytocinase [Tsujimoto 2005]; GP160 [Nomura 2004]; Insulin-regulated membrane aminopeptidase [Nomura 2004]; IRAP [Nomura 2004, Fernando 2005, Stragier 2004, Chai 2004, De Bundel 2010, Abrahao 2019, Ruixadz-Sanjuan 2015, Alponti 2015]; Vp165 [Nomura 2004]; AT4 receptor [Chai 2004, Abrahao 2019]; Placental leucine aminopeptidase [Chai 2004, Tobin 2014]; P-LAP [Tobin 2014]; cystyl-aminopeptidase [Alponti 2015]; LeuAP [Alponti 2015]; leucyl-aminopeptidase [Alponti 2015]; cystinylaminopeptidase [Prieto 2015]

Protein in Mus musculus: studied in [Garza 2000, Kobayashi 2004, Abel 2004, Chai 2004, Wallis 2007, Demaegdt 2006, Hou 2006, Fernando 2007, Weiland 2009]; cyclosporin-treated mice [Marinho 2006]; isoform IRAP [Yeh 2007]; IRAP knockout mice [Albiston 2010]; Lnpep (Q8C129) [Habtemichael 2015, Werno 2015]
Natural substrates and products in Mus musculus: IRAP is required for maintenance of key constituents of endosome-derived vesicles in cardiac muscle cells [Abel 2004]; vasopressin + H2O -> hydrolyzed vasopressin (vasopressin is a physiological substrate; product: N-terminal processing) [Wallis 2007]; IRAP is involved in glucose transporter GLUT4 storage vesicle trafficking [Yeh 2007]; recombinant IRAP bound to TUG, and this interaction is mapped to a short peptide in IRAP which is critical for GLUT4 intracellular retention. TUG controls vesicle translocation by interacting with IRAP as well as GLUT4 [Habtemichael 2015]; Vasopressin + H2O -> ? (inactivation of vasopressin) [Habtemichael 2015]
Substrates and products in Mus musculus: somatostatin + H2O -> ? [Chai 2004]; oxytocin + H2O -> ? (product: N-terminal processing) [Wallis 2007]; L-Leu-4-nitroanilide + H2O -> L-Leu + 4-nitroaniline [Demaegdt 2006]; L-Leu-2-naphthylamide + H2O -> 2-naphthylamine + L-Leu [Weiland 2009]; Vasopressin + H2O -> ? [Habtemichael 2015]
Metals and ions in Mus musculus: Zn2+ (required, zinc metalloprotease) [Werno 2015]
Inhibitors (-) in Mus musculus: angiotensin 4-8 [Demaegdt 2006]; angiotensin II [Demaegdt 2006]; angiotensin III [Demaegdt 2006]; angiotensin IV [Demaegdt 2006]; divalinal [Demaegdt 2006]; LVV-hemorphin 7 [Demaegdt 2006]; inhibitory potency in decreasing order: angiotensin IV, angiotensin III, divalinal/angiotensin IV, LVV-hemorphin 7, angiotensin 4-8, angiotensin III [Demaegdt 2006]; Ang II [Weiland 2009]; Ang IV [Weiland 2009]
Function in Mus musculus: physiological function (part of the AT4 receptor) [Weiland 2009]; malfunction (in IRAP knockout mice, the half-life of circulating vasopressin is increased 3fold, and plasma concentrations are increased 2fold. Transgenic mice with constitutive TUG proteolysis in muscle consume much more water than wild-type control mice. The transgenic mice lose more body weight during water restriction, and the abundance of renal AQP2 water channels is reduced, implying that vasopressin activity is decreased. To compensate for accelerated vasopressin degradation, vasopressin secretion is increased, as assessed by the cosecreted protein copeptin. IRAP abundance is increased in T-tubule fractions of fasting transgenic mice, when compared with controls) [Habtemichael 2015]; metabolism (insulin stimulates the exocytic translocation of vesicles containing GLUT4 glucose transporters and insulin-regulated aminopeptidase (IRAP). Insulin acts through TUG proteins to control IRAP targeting, similar to GLUT4, the activity of vasopressin, an IRAP substrate, is reduced in mice with disrupted TUG action in muscle. TUG regulates vasopressin action. Exocytic translocation of vesicles in muscle coordinates vasopressin inactivation by IRAP with glucose uptake) [Habtemichael 2015]; physiological function (the enzyme inactivates vasopressin in the muscle and adipose tissue regulated by TUG. Vasopressin regulates water permeability in the renal collecting system by both minute-to-minute effects on AQP2 targeting and hour-to-daylong effects on AQP2 abundance. Recombinant IRAP binds to TUG, and this interaction is mapped to a short peptide in IRAP that is critical for GLUT4 intracellular retention) [Habtemichael 2015]; malfunction (protein S-acylation (also referred to as palmitoylation) is a post-translational modification (PTM) involving the attachment of palmitate and other fatty acids to cysteine residues of proteins via thioester linkage, no effects of mutating the modified cysteines on the plasma membrane localisation of IRAP in transfected HEK-293T cells are detected) [Werno 2015]; insulin-responsive aminopeptidase (IRAP) is identified as an S-acylated protein in adipocytes and other tissues, semi-quantitative acyl-RAC technique shows that approximately 60% of IRAP is S-acylated in 3T3-L1 adipocytes [Werno 2015]
Localisation in Mus musculus: membrane (after exposure of 3T3-L1 adipocytes to insulin, IRAP translocates to the plasma membrane) [Garza 2000]; vesicle (endosome-derived sorting vesicle) [Abel 2004]; endosome (insulin-stimulated translocation of IRAP remains intact despite substantial knock-down of glucose transporter GLUT4. By contrast, insulin-stimulated GLUT4 translocation is impaired upon IRAP knock-down. Tankyrase knock-down alters the basal partitioning of GLUT4 and IRAP within endosomal compartments) [Yeh 2007]; membrane (comparison of enzyme activity in membranes of COS-7 cells, HEK-293 cells, SK-N-MC cells, CHO-K1 cells and MDBK cells. Comparatively, CHO-K1 cells display the highest level of enzyme. In all cell types, the enzyme predominates over aminopeptidase N) [Demaegdt 2006]; Golgi apparatus (co-localization with marker TGN 38) [Fernando 2007]; microsome (enzyme is enriched in low density microsome, and exhibits lower levels in high density microsomes. Co-localization with the vesicular marker VAMP2) [Fernando 2007]; mitochondrion (low level of enzyme) [Fernando 2007]; plasma membrane (low level of enzyme) [Fernando 2007]; cell surface (TUG regulates IRAP cell surface targeting in 3T3-L1 adipocytes) [Habtemichael 2015]; membrane (IRAP is a transmembrane aminopeptidase) [Habtemichael 2015]; vesicle (in adipose and muscle cells, insulin stimulates the exocytic translocation of vesicles containing GLUT4, a glucose transporter, and insulin-regulated aminopeptidase (IRAP), a transmembrane aminopeptidase. TUG regulates IRAP cell surface targeting in 3T3-L1 adipocytes) [Habtemichael 2015]; membrane (transmembrane enzyme) [Werno 2015]
Source tissue in Mus musculus: 3T3-L1 cell [Garza 2000, Yeh 2007, Weiland 2009, Habtemichael 2015, Werno 2015]; island of Langerhans (P-LAP is located in the periphery in early gestation, located in both the periphery and inner cells during mid-gestation, located only in inner cells in late gestation) [Kobayashi 2004]; kidney (located in distal and collecting tubules but not in proximal tubules) [Kobayashi 2004]; liver (among hematopoietic cells in fetal liver only megakaryocytes show strong expression of P-LAP) [Kobayashi 2004]; placenta [Kobayashi 2004]; cardiac muscle [Abel 2004]; heart [Abel 2004]; brain [Chai 2004, Fernando 2007, Albiston 2010]; kidney (treatment with cyclosporin increases the activity of cystyl aminopeptidase as well as neutral, basic, prolyl imino and pyroglutamyl soluble aminopeptidase in the renal cortex) [Marinho 2006]; adipocyte [Wallis 2007, Weiland 2009, Habtemichael 2015, Werno 2015]; skeletal muscle [Wallis 2007]; hippocampus (immunodetection of enzyme with large 100-200 nm vesicles in hippocampal neurons) [Fernando 2007]; Neuro-2a cell [Fernando 2007]; NIE-115 cell [Fernando 2007]; SN-56 cell [Fernando 2007]; adipose tissue [Albiston 2010, Habtemichael 2015]; muscle [Albiston 2010]; skeletal muscle (T-tubule-enriched membrane fractions from quadriceps muscles isolated of fasting mice) [Habtemichael 2015]
Post-translational modification in Mus musculus: S-acylation (insulin-responsive aminopeptidase (IRAP) is identified as an S-acylated protein in adipocytes and other tissues, semi-quantitative acyl-RAC technique shows that approximately 60% of IRAP is S-acylated in 3T3-L1 adipocytes, palmitoylation. Mapping of the sites of S-acylation on IRAP to two cysteine residues, one of which is predicted to lie in the cytoplasmic side of the single transmembrane domain and the other which is just upstream of this transmembrane domain, these cysteines, C103, and C114, may be modified in a mutually-exclusive manner. Although S-acylation regulates the intracellular trafficking of several transmembrane proteins, no effects of mutating the modified cysteines on the plasma membrane localisation of IRAP in transfected HEK-293T cells are detected, suggesting that S-acylation is not essential for the movement of IRAP through the secretory pathway) [Werno 2015]
Variants in Mus musculus: adipocytes and skeletal muscle cells of IRAP-/- mice do not process vasopressin and oxytocin from their N-terminus. In IRAP-/- mice, plasma vasopressin level is elevated twofold and vasopressin levels in mutant mice brains show a compensatory decrease [Wallis 2007]; L53A/L54A (no change in intracellular trafficking) [Hou 2006]; L76A/L77A (mutation results in rapid default of the enzyme to the cell surface. In presence of a dominant interfering mutant of clathrin adaptor GGA1, insulin-stimulated translocation of wild-type enzyme, but not of mutant L76A/L77A is inhibited) [Hou 2006]; alanine-substitution of 9 residues amino- or carboxy-terminal to the dileucine motif at positions 76, 77 does not perturb basal intracellular sequestration of the enzyme [Hou 2006]; IRAP knockout mice with an accelerated, age-realted decline in spatial memory [Albiston 2010]; construction of IRAP knockout mice, phenotype, overview [Habtemichael 2015]; C103A/C114A (no effects of mutating the modified cysteines on the plasma membrane localisation of IRAP in transfected HEK-293T cells are detected. Combined mutation of both C103A and C114A leads to a complete loss of IRAP S-acylation) [Werno 2015]; C35A/C103A/C114A (no effects of mutating the modified cysteines on the plasma membrane localisation of IRAP in transfected HEK-293T cells are detected. Combined mutation of both C103A and C114A leads to a complete loss of IRAP S-acylation) [Werno 2015]
Cloning in Mus musculus: expression in 3T3-L1 cell [Hou 2006]; recombinant expression of HA-tagged wild-type and mutant enzymes in HEK-293T cells [Werno 2015]
Purification in Mus musculus: recombinant HA-tagged wild-type and mutant enzymes from HEK-293T cells [Werno 2015]
Names used in Mus musculus: P-LAP [Kobayashi 2004]; placental leucine aminopeptidase/oxytocinase [Kobayashi 2004]; Insulin-responsive aminopeptidase [Abel 2004, Werno 2015]; IRAP [Abel 2004, Chai 2004, Weiland 2009, Albiston 2010, Habtemichael 2015, Werno 2015]; AT4 receptor [Chai 2004]; insulin-regulated aminopeptidase [Chai 2004, Albiston 2010, Habtemichael 2015]; oxytocinase [Chai 2004]; Placental leucine aminopeptidase [Chai 2004]; insulin regulated aminopeptidase [Weiland 2009]; LNPEP [Werno 2015]

Protein in Cricetulus griseus: studied in [Laeremans 2005, Demaegdt 2004a, Demaegdt 2004b, Demaegdt 2006, Borhade 2014]
Substrates and products in Cricetulus griseus: L-leucine-p-nitroanilide + H2O -> L-leucine + p-nitroaniline [Laeremans 2005, Demaegdt 2004a, Demaegdt 2004b]; L-Leu-4-nitroanilide + H2O -> L-Leu + 4-nitroaniline [Demaegdt 2006, Borhade 2014]
Metals and ions in Cricetulus griseus: Ca2+ (inhibitory effect of EDTA plus 1,10-phenanthroline can be completely reversed by Zn2+. Ca2+ and Mg2+ increase the potency of Zn2+ for this process) [Laeremans 2005]; Mg2+ (inhibitory effect of EDTA plus 1,10-phenanthroline can be completely reversed by Zn2+. Ca2+ and Mg2+ increase the potency of Zn2+ for this process) [Laeremans 2005]; Zn2+ (inhibitory effect of EDTA plus 1,10-phenanthroline can be completely reversed by Zn2+. Ca2+ and Mg2+ increase the potency of Zn2+ for this process) [Laeremans 2005]; Zn2+ (complete inhibition of the enzyme activity by 0.1 mM EDTA and 0.1 mM 1,10-phenanthroline can be prevented in the presence of 0.04-0.1 mM ZnCl2) [Demaegdt 2004b]
Inhibitors (-) in Cricetulus griseus: 1,10-phenanthroline (competition between 1,10-phenanthroline and the substrate only in presence of EDTA. Inhibitory effect of EDTA plus 1,10-phenanthroline can be completely reversed by Zn2+. Ca2+ and Mg2+ increase the potency of Zn2+ for this process) [Laeremans 2005]; 2,2'-bipyridine (acetic acid-containing chelators potentiate the inhibitory effect of 2,2'-bipyridine. Efficiacy decreases in the order: diethylenetriamine-N,N,N',N'',N''-pentaacetic acid, EDTA, EGTA) [Laeremans 2005]; diethylenetriamine-N,N,N',N'',N''-pentaacetic acid (weak) [Laeremans 2005]; EDTA (weak) [Laeremans 2005, Demaegdt 2004b]; EGTA (weak) [Laeremans 2005, Demaegdt 2004b]; angiotensin II [Demaegdt 2004a, Demaegdt 2006]; angiotensin II(5-8) [Demaegdt 2004a]; angiotensin IV [Demaegdt 2004a, Demaegdt 2006]; LVV-H7 [Demaegdt 2004a]; 1,10-phenanthroline (IC50: 0.2 mM. Inhibitory effect is substantially potentiated by both EDTA and EGTA. A combined and complete inhibition of the enzyme activity by 0.1 mM EDTA and 0.1 mM 1,10-phenanthroline can be prevented in the presence of 0.04-0.1 mM ZnCl2) [Demaegdt 2004b]; angiotensin IV (IC50: 0.00072 mM) [Demaegdt 2004b]; angiotensin 4-8 [Demaegdt 2006]; angiotensin III [Demaegdt 2006]; divalinal [Demaegdt 2006]; LVV-hemorphin 7 [Demaegdt 2006]; inhibitory potency in decreasing order: angiotensin IV, angiotensin III, LVV-hemorphin 7, divalinal/angiotensin IV, angiotensin 4-8, angiotensin III [Demaegdt 2006]; 1-methyl-N-[3-(1H-tetrazol-5-yl)phenyl]-1H-indole-6-sulfonamide [Borhade 2014]; 2,4,5-trichloro-N-[3-(1H-tetrazol-5-yl)phenyl]benzenesulfonamide [Borhade 2014]; 3,4-dichloro-N-[3-(1H-tetrazol-5-yl)phenyl]benzenesulfonamide [Borhade 2014]; 3,4-dimethyl-N-[3-(1H-tetrazol-5-yl)phenyl]benzenesulfonamide [Borhade 2014]; 3-([(4-bromo-5-chlorothiophen-2-yl)sulfonyl]amino)-N-methylbenzamide [Borhade 2014]; 4,5-dichloro-N-[3-(1H-tetrazol-5-yl)phenyl]thiophene-2-sulfonamide [Borhade 2014]; 4-bromo-2,6-difluoro-N-[3-(1H-tetrazol-5-yl)phenyl]benzenesulfonamide [Borhade 2014]; 4-bromo-2-fluoro-N-[3-(1H-tetrazol-5-yl)phenyl]benzenesulfonamide [Borhade 2014]; 4-bromo-5-chloro-N-methyl-N-[3-(1H-tetrazol-5-yl)phenyl]thiophene-2-sulfonamide [Borhade 2014]; 4-bromo-5-chloro-N-[3-(1-methyl-1H-tetrazol-5-yl)phenyl]thiophene-2-sulfonamide [Borhade 2014]; 4-bromo-5-chloro-N-[3-(1H-tetrazol-5-yl)phenyl]thiophene-2-carboxamide [Borhade 2014]; 4-bromo-5-chloro-N-[3-(1H-tetrazol-5-yl)phenyl]thiophene-2-sulfonamide [Borhade 2014]; 7-chloro-N-[3-(1H-tetrazol-5-yl)phenyl]-1,3-dihydro-2,1,3-benzoxadiazole-4-sulfonamide [Borhade 2014]
Inhibitors (-) in Cricetulus griseus: N-[3-(1H-tetrazol-5-yl)phenyl]-1-benzothiophene-2-sulfonamide [Borhade 2014]; N-[3-(1H-tetrazol-5-yl)phenyl]-2-benzothiophene-4-sulfonamide [Borhade 2014]; N-[3-(1H-tetrazol-5-yl)phenyl]benzenesulfonamide [Borhade 2014]; N-[3-(1H-tetrazol-5-yl)phenyl]biphenyl-4-sulfonamide [Borhade 2014]; N-[3-(1H-tetrazol-5-yl)phenyl]pyridine-3-sulfonamide [Borhade 2014]; N-[3-(1H-tetrazol-5-yl)phenyl]thiophene-2-sulfonamide [Borhade 2014]
IC50 in Cricetulus griseus: 0.00072 mM for angiotensin IV (IC50: 0.00072 mM) [Demaegdt 2004b]; 0.2 mM for 1,10-phenanthroline (IC50: 0.2 mM. Inhibitory effect is substantially potentiated by both EDTA and EGTA. A combined and complete inhibition of the enzyme activity by 0.1 mM EDTA and 0.1 mM 1,10-phenanthroline can be prevented in the presence of 0.04-0.1 mM ZnCl2) [Demaegdt 2004b]; 0.0011 mM for 3,4-dichloro-N-[3-(1H-tetrazol-5-yl)phenyl]benzenesulfonamide (pH 7.4, temperature not specified in the publication) [Borhade 2014]; 0.0013 mM for 7-chloro-N-[3-(1H-tetrazol-5-yl)phenyl]-1,3-dihydro-2,1,3-benzoxadiazole-4-sulfonamide (pH 7.4, temperature not specified in the publication) [Borhade 2014]; 0.0016 mM for 4-bromo-2-fluoro-N-[3-(1H-tetrazol-5-yl)phenyl]benzenesulfonamide (pH 7.4, temperature not specified in the publication) [Borhade 2014]; 0.0018 mM for 4,5-dichloro-N-[3-(1H-tetrazol-5-yl)phenyl]thiophene-2-sulfonamide (pH 7.4, temperature not specified in the publication) [Borhade 2014]; 0.0021 mM for 4-bromo-5-chloro-N-[3-(1H-tetrazol-5-yl)phenyl]thiophene-2-sulfonamide (pH 7.4, temperature not specified in the publication) [Borhade 2014]; 0.0029 mM for 2,4,5-trichloro-N-[3-(1H-tetrazol-5-yl)phenyl]benzenesulfonamide (pH 7.4, temperature not specified in the publication) [Borhade 2014]; 0.0031 mM for 3,4-dimethyl-N-[3-(1H-tetrazol-5-yl)phenyl]benzenesulfonamide (pH 7.4, temperature not specified in the publication) [Borhade 2014]; 0.0079 mM for 4-bromo-2,6-difluoro-N-[3-(1H-tetrazol-5-yl)phenyl]benzenesulfonamide (pH 7.4, temperature not specified in the publication) [Borhade 2014]; 0.016 mM for N-[3-(1H-tetrazol-5-yl)phenyl]-1-benzothiophene-2-sulfonamide (pH 7.4, temperature not specified in the publication) [Borhade 2014]; 0.022 mM for 1-methyl-N-[3-(1H-tetrazol-5-yl)phenyl]-1H-indole-6-sulfonamide (pH 7.4, temperature not specified in the publication) [Borhade 2014]; 0.039 mM for N-[3-(1H-tetrazol-5-yl)phenyl]-2-benzothiophene-4-sulfonamide (pH 7.4, temperature not specified in the publication) [Borhade 2014]; 0.044 mM for N-[3-(1H-tetrazol-5-yl)phenyl]biphenyl-4-sulfonamide (pH 7.4, temperature not specified in the publication) [Borhade 2014]; 0.058 mM for 4-bromo-5-chloro-N-methyl-N-[3-(1H-tetrazol-5-yl)phenyl]thiophene-2-sulfonamide (pH 7.4, temperature not specified in the publication) [Borhade 2014]; 0.067 mM for 4-bromo-5-chloro-N-[3-(1H-tetrazol-5-yl)phenyl]thiophene-2-carboxamide (pH 7.4, temperature not specified in the publication) [Borhade 2014]
IC50 in Cricetulus griseus: 0.125 mM for 4-bromo-5-chloro-N-[3-(1-methyl-1H-tetrazol-5-yl)phenyl]thiophene-2-sulfonamide (pH 7.4, temperature not specified in the publication) [Borhade 2014]; 0.125 mM for 3-([(4-bromo-5-chlorothiophen-2-yl)sulfonyl]amino)-N-methylbenzamide (pH 7.4, temperature not specified in the publication) [Borhade 2014]; 0.125 mM for N-[3-(1H-tetrazol-5-yl)phenyl]thiophene-2-sulfonamide (pH 7.4, temperature not specified in the publication) [Borhade 2014]; 0.125 mM for N-[3-(1H-tetrazol-5-yl)phenyl]benzenesulfonamide (pH 7.4, temperature not specified in the publication) [Borhade 2014]; 0.125 mM for N-[3-(1H-tetrazol-5-yl)phenyl]pyridine-3-sulfonamide (pH 7.4, temperature not specified in the publication) [Borhade 2014]
Localisation in Cricetulus griseus: membrane [Demaegdt 2004b]; membrane (comparison of enzyme activity in membranes of COS-7 cells, HEK-293 cells, SK-N-MC cells, CHO-K1 cells and MDBK cells. Comparatively, CHO-K1 cells display the highest level of enzyme. In all cell types, the enzyme predominates over aminopeptidase N) [Demaegdt 2006]
Source tissue in Cricetulus griseus: CHO-K1 cell [Laeremans 2005, Demaegdt 2004a, Demaegdt 2004b, Demaegdt 2006]; CHO cell [Borhade 2014]
pH optimum in Cricetulus griseus: 7.4 (assay at) [Borhade 2014]
Cloning in Cricetulus griseus: expression in HEK-293 cell [Demaegdt 2006]
Names used in Cricetulus griseus: insulin-regulated aminopeptidase [Borhade 2014]; IRAP [Borhade 2014]

References:
[Burbach 1993] Burbach, J.P.H.; De Bree, F.M.; Terwel, D.; Tan, A.; Maskova, H.P.; Van der Kleij, A.A.M. Properties of aminopeptidase activity involved in the conversion of vasopressin by rat brain membranes [published erratum appears in Peptides 1994;15(5):933 (1993), Peptides, 14, 807-813.
[Banegas 2005] Banegas, I.; Prieto, I.; Alba, F.; Vives, F.; Araque, A.; Segarra, A.B.; Duran, R.; de Gasparo, M.; Ramirez, M. Angiotensinase activity is asymmetrically distributed in the amygdala, hippocampus and prefrontal cortex of the rat (2005), Behav. Brain Res., 156, 321-326.
[Pilar Carrera 2006] Pilar Carrera, M.; Ramirez-Exposito, M.J.; Duenas, B.; Dolores Mayas, M.; Jesus Garcia, M.; de la Chica, S.; Cortes, P.; Ruiz-Sanjuan, M.; Martinez-Martos, J.M. Insulin-regulated aminopeptidase/placental leucil Aminopeptidase (IRAP/P-lAP) and angiotensin IV-forming activities are modified in serum of rats with breast cancer induced by N-methyl-nitrosourea (2006), Anticancer Res., 26, 1011-1014.
[Laeremans 2005] Laeremans, H.; Demaegdt, H.; De Backer, J.P.; Le, M.T.; Kersemans, V.; Michotte, Y.; Vauquelin, G.; Vanderheyden, P.M. Metal ion modulation of cystinyl aminopeptidase (2005), Biochem. J., 390, 351-357.
[Demaegdt 2004a] Demaegdt, H.; Vanderheyden, P.; De Backer, J.P.; Mosselmans, S.; Laeremans, H.; Le, M.T.; Kersemans, V.; Michotte, Y.; Vauquelin, G. Endogenous cystinyl aminopeptidase in Chinese hamster ovary cells: characterization by [125I]Ang IV binding and catalytic activity (2004), Biochem. Pharmacol., 68, 885-892.
[Demaegdt 2004b] Demaegdt, H.; Laeremans, H.; De Backer, J.P.; Mosselmans, S.; Le, M.T.; Kersemans, V.; Michotte, Y.; Vauquelin, G.; Vanderheyden, P.M. Synergistic modulation of cystinyl aminopeptidase by divalent cation chelators (2004), Biochem. Pharmacol., 68, 893-900.
[Tsujimoto 2005] Tsujimoto, M.; Hattori, A. The oxytocinase subfamily of M1 aminopeptidases (2005), Biochim. Biophys. Acta, 1751, 9-18.
[Alponti 2005] Alponti, R.F.; Zambotti-Villela, L.; Murena-Nunes, C.; Marinho, C.E.; do Amaral Olivo, R.; Silveira, P.F. Cystyl aminopeptidase activity in the plasma, viscera and brain of the snake Bothrops jararaca (2005), Comp. Biochem. Physiol. A, 141, 336-352.
[Nomura 2004] Nomura, S.; Tsujimoto, M.; Mizutani, S. Cystinyl aminopeptidase, oxytocinase and insulin-regulated aminopeptidase (2004), Handbook of proteolytic enzymes (Barrett, A. J. , Rawlings, N. D. , Woessner, J. F. , eds. ) Academic Press, 1, 307-311.
[Garza 2000] Garza, L.A.; Birnbaum, M.J. Insulin-responsive aminopeptidase trafficking in 3T3-L1 adipocytes (2000), J. Biol. Chem., 275, 2560-2567.
[Fernando 2005] Fernando, R.N.; Larm, J.; Albiston, A.L.; Chai, S.Y. Distribution and cellular localization of insulin-regulated aminopeptidase in the rat central nervous system (2005), J. Comp. Neurol., 487, 372-390.
[Kobayashi 2004] Kobayashi, H.; Nomura, S.; Mitsui, T.; Ito, T.; Kuno, N.; Ohno, Y.; Kadomatsu, K.; Muramatsu, T.; Nagasaka, T.; Mizutani, S. Tissue distribution of placental leucine aminopeptidase/oxytocinase during mouse pregnancy (2004), J. Histochem. Cytochem., 52, 113-121.
[Stragier 2004] Stragier, B.; Sarre, S.; Vanderheyden, P.; Vauquelin, G.; Fournie-Zaluski, M.C.; Ebinger, G.; Michotte, Y. Metabolism of angiotensin II is required for its in vivo effect on dopamine release in the striatum of the rat (2004), J. Neurochem., 90, 1251-1257.
[Abel 2004] Abel, E.D.; Graveleau, C.; Betuing, S.; Pham, M.; Reay, P.A.; Kandror, V.; Kupriyanova, T.; Xu, Z.; Kandror, K.V. Regulation of insulin-responsive aminopeptidase expression and targeting in the insulin-responsive vesicle compartment of glucose transporter isoform 4-deficient cardiomyocytes (2004), Mol. Endocrinol., 18, 2491-2501.
[Chai 2004] Chai, S.Y.; Fernando, R.; Ye, S.; Peck, G.R.; Albiston, A.L. Insulin-regulated aminopeptidase (2004), Proteases in Biology and Disease (Hooper, N. M. ; Lendeckel, U. , eds. ) Springer, 2, 61-81.
[Liao 2006] Liao, H.; Keller, S.R.; Castle, J.D. Insulin-regulated aminopeptidase marks an antigen-stimulated recycling compartment in mast cells (2006), Traffic, 7, 155-167.
[Marinho 2006] Marinho, C.E.; Olivo, R.d.o.A.; Zambotti-Villela, L.; Ribeiro-de-Andrade, T.N.; Fernandes, C.M.; Silveira, P.F. Renal and macrophage aminopeptidase activities in cyclosporin-treated mice (2006), Int. Immunopharmacol., 6, 415-425.
[Zambotti-Villela 2007] Zambotti-Villela, L.; Yamasaki, S.C.; Villarroel, J.S.; Murena-Nunes, C.; Silveira, P.F. Prolyl, cystyl and pyroglutamyl peptidase activities in the hippocampus and hypothalamus of streptozotocin-induced diabetic rats (2007), Peptides, 28, 1586-1595.
[Wallis 2007] Wallis, M.G.; Lankford, M.F.; Keller, S.R. Vasopressin is a physiological substrate for the insulin-regulated aminopeptidase IRAP (2007), Am. J. Physiol. Endocrinol. Metab., 293, E1092-E1102.
[Yeh 2007] Yeh, T.Y.; Sbodio, J.I.; Tsun, Z.Y.; Luo, B.; Chi, N.W. Insulin-stimulated exocytosis of GLUT4 is enhanced by IRAP and its partner tankyrase (2007), Biochem. J., 402, 279-290.
[Demaegdt 2006] Demaegdt, H.; Lenaerts, P.J.; Swales, J.; De Backer, J.P.; Laeremans, H.; Le, M.T.; Kersemans, K.; Vogel, L.K.; Michotte, Y.; Vanderheyden, P.; Vauquelin, G. Angiotensin AT4 receptor ligand interaction with cystinyl aminopeptidase and aminopeptidase N: [125I]angiotensin IV only binds to the cystinyl aminopeptidase apo-enzyme (2006), Eur. J. Pharmacol., 546, 19-27.
[de la Chica-Rodriguez 2007] de la Chica-Rodriguez, S.; Cortes-Denia, P.; Ramirez-Exposito, M.J.; Martinez-Martos, J.M. Effects of alpha1-adrenergic receptor blockade by doxazosin on renin-angiotensin system-regulating aminopeptidase and vasopressin-degrading activities in male and female rat thalamus (2007), Horm. Metab. Res., 39, 813-817.
[Hou 2006] Hou, J.C.; Suzuki, N.; Pessin, J.E.; Watson, R.T. A specific dileucine motif is required for the GGA-dependent entry of newly synthesized insulin-responsive aminopeptidase into the insulin-responsive compartment (2006), J. Biol. Chem., 281, 33457-33466.
[Fernando 2007] Fernando, R.N.; Luff, S.E.; Albiston, A.L.; Chai, S.Y. Sub-cellular localization of insulin-regulated membrane aminopeptidase, IRAP to vesicles in neurons (2007), J. Neurochem., 102, 967-976.
[Takeuchi 2006] Takeuchi, M.; Itakura, A.; Okada, M.; Mizutani, S.; Kikkawa, F. Impaired insulin-regulated membrane aminopeptidase translocation to the plasma membrane in adipocytes of Otsuka Long Evans Tokushima Fatty rats (2006), Nagoya J. Med. Sci., 68, 155-163.
[De Bundel 2010] De Bundel, D.; Demaegdt, H.; Lahoutte, T.; Caveliers, V.; Kersemans, K.; Ceulemans, A.G.; Vauquelin, G.; Clinckers, R.; Vanderheyden, P.; Michotte, Y.; Smolders, I. Involvement of the AT1 receptor subtype in the effects of angiotensin IV and LVV-haemorphin 7 on hippocampal neurotransmitter levels and spatial working memory (2010), J. Neurochem., 112, 1223-1234.
[Weiland 2009] Weiland, F.; Verspohl, E.J. Local formation of angiotensin peptides with paracrine activity by adipocytes (2009), J. Pept. Sci., 15, 767-776.
[Albiston 2010] Albiston, A.L.; Fernando, R.N.; Yeatman, H.R.; Burns, P.; Ng, L.; Daswani, D.; Diwakarla, S.; Pham, V.; Chai, S.Y. Gene knockout of insulin-regulated aminopeptidase: loss of the specific binding site for angiotensin IV and age-related deficit in spatial memory (2010), Neurobiol. Learn Mem., 93, 19-30.
[Borhade 2014] Borhade, S.R.; Rosenstroem, U.; Saevmarker, J.; Lundbaeck, T.; Jenmalm-Jensen, A.; Sigmundsson, K.; Axelsson, H.; Svensson, F.; Konda, V.; Skoeld, C.; Larhed, M.; Hallberg, M. Inhibition of insulin-regulated aminopeptidase (IRAP) by arylsulfonamides (2014), ChemistryOpen, 3, 256-263.
[Tobin 2014] Tobin, V.A.; Arechaga, G.; Brunton, P.J.; Russell, J.A.; Leng, G.; Ludwig, M.; Douglas, A.J. Oxytocinase in the female rat hypothalamus: a novel mechanism controlling oxytocin neurones during lactation (2014), J. Neuroendocrinol., 26, 205-216.
[Abrahao 2019] Abrahao, M.V.; Dos Santos, N.F.T.; Kuwabara, W.M.T.; do Amaral, F.G.; do Carmo Buonfiglio, D.; Peres, R.; Vendrame, R.F.A.; Flavio da Silveira, P.; Cipolla-Neto, J.; Baltatu, O.C.; Afeche, S.C. Identification of insulin-regulated aminopeptidase (IRAP) in the rat pineal gland and the modulation of melatonin synthesis by angiotensin IV (2019), Brain Res., 1704, 40-46 .
[Ruixadz-Sanjuan 2015] Ruixadz-Sanjuan, M.; Martinez-Martos, J.; Carrera-Gonzalez, M.; Mayas, M.; Garcia, M.; Arrazola, M.; Ramirez-Exposito, M. Normolipidic dietary fat modifies circulating renin-angiotensin system-regulating aminopeptidase activities in rat with breast cancer (2015), Integr. Cancer Ther., 14, 149-155 .
[Habtemichael 2015] Habtemichael, E.N.; Alcazar-Roman, A.; Rubin, B.R.; Grossi, L.R.; Belman, J.P.; Julca, O.; Loeffler, M.G.; Li, H.; Chi, N.W.; Samuel, V.T.; Bogan, J.S. Coordinated regulation of vasopressin inactivation and glucose uptake by action of TUG protein in muscle (2015), J. Biol. Chem., 290, 14454-14461 .
[Alponti 2015] Alponti, R.F.; Viana, L.G.; Yamanouye, N.; Silveira, P.F. Insulin-regulated aminopeptidase in adipocyte is Cys-specific and affected by obesity (2015), J. Mol. Endocrinol., 55, 1-8 .
[Prieto 2015] Prieto, I.; Villarejo, A.B.; Segarra, A.B.; Wangensteen, R.; Banegas, I.; de Gasparo, M.; Vanderheyden, P.; Zorad, S.; Vives, F.; Ramirez-Sanchez, M. Tissue distribution of CysAP activity and its relationship to blood pressure and water balance (2015), Life Sci., 134, 73-78 .
[Werno 2015] Werno, M.; Chamberlain, L. S-acylation of the insulin-responsive aminopeptidase (IRAP) quantitative analysis and identification of modified cysteines (2015), Sci. Rep., 5, 12413-12420 .